MNXR183746: reaction in the MetaNetX namespace

Reaction: 4 diphosphate (MNXM11) + triostin A dithiol (MNXM165196) + 4 AMP (MNXM728294) + 2 ACP (MNXM740696) = 4 S-adenosyl-L-methionine (MNXM1363767) + 2 a quinoxaline-2-carboxyl-D-seryl-L-alanyl-[non-ribosomal peptide synthase] (MNXM165101) + 2 L-valine (MNXM199) + 4 ATP (MNXM3) + 2 L-cysteine (MNXM738068)
Not balanced or not checked.

The same reaction in each source database:
- ModelSEED rxn40929: 4 ATP + 4 S-Adenosyl-L-methionine + 2 L-Cysteine + 2 L-Valine + 2 QXC-D-Ser-L-Ala-NRPS = 4 PPi + 4 AMP + 8 H+ + 2 ACP + triostin A dithiol
